MNXR197994: 17-O-acetylajmaline O-acetylhydrolase

Reaction: 17-O-acetylajmaline + H2O = 2 H(+) + acetate + Ajmaline
Mass and charge balanced.
EC numbers: 3.1.1.80 (acetylajmaline esterase)

The same reaction in each source database:
- ModelSEED rxn07344 (17-O-acetylajmaline O-acetylhydrolase; 2beta(R)-17-O-acetylajmalan:acetylesterase; AAE; R07513; acetylajmalan esterase; acetylajmaline esterase): H2O + 17-O-Acetylajmaline = Acetate + H+ + Ajmaline
- ModelSEED rxn40834: H2O + 17-O-Acetylajmaline = Acetate + H+ + ajmaline
